Candidate Homo sapiens genes, from OCR of the figure and alias matching: IRF8, CD40, JAK1, JAK2, STAT1, ISG15, IL12RB1, IL12RB2, TYK2, STAT4

Caption: The IL-12-IFN-γ cytokine pathways. The IFN-γ-IL-12 pathway is involved in the host response to infection with certain intracellular viral and bacterial pathogens such as Mycobacteria and Salmonella. Upon recognition of the pathogen (indicated in red), phagocytes (such as macrophages and dendritic cells (DCs)) secrete IL-12 which bind to their receptors on T lymphocytes and NK cells, inducing the production of IFN-γ. IL-12 production is enhanced by a CD40-triggered, NEMO/NFκB-dependent pathway. The proteins encoded by genes that have been associated with MSMD are indicated in blue. Mutations in IFNGR1, IFNGR2, CYBB, STAT1, JAK1 and IRF8 impair the action of IFN-γ while mutations in IL12B, IL12RB1, IL12RB2, ISG15, IKBKG (NEMO) and IRF8 impairs the function of IFN-γ.(Adapted from Bustamante et al. []). RORC, SPPL2A, L23R and their protein products are not indicated in this figure but have also been implicated in MSMD and IFN-γ-mediated immunity)
Paper: Phenotypic and immune functional profiling of patients with suspected Mendelian Susceptibility to Mycobacterial Disease in South Africa. Ansia van Coller, et al. BMC Immunol. 2021;22:62. PMC8436520, F1
Pathway figure: Phenotypic and immune functional profiling of patients with suspected Mendelian Susceptibility to Mycobacterial Disease in South Africa
